Regulator: PRKCQ
Type: protein
Organism: Homo sapiens
Identifier: Q04759
Protein name: Protein kinase C theta type

Targets:
1. PRKCQ is a component of PKCtheta/Nfix (complex). PMID 20178747
2. PRKCQ up-regulates the activity of ARHGEF6 by phosphorylation at Ser488, Ser225. PMID 25694429
3. PRKCQ up-regulates the activity of CARD11 by phosphorylation at Ser644. PMID 21157432
4. PRKCQ up-regulates the activity of CBL by phosphorylation. PMID 26284074
5. PRKCQ up-regulates the activity of FOSL1 by phosphorylation at Thr217, Thr227. PMID 27816489
6. PRKCQ up-regulates the activity of GRM5 by phosphorylation at Thr841, Ser840. PMID 15894802
7. PRKCQ up-regulates HSF1 by phosphorylation. PMID 23352416
8. PRKCQ up-regulates the activity of ICAM3 by phosphorylation at Ser518. PMID 9268366
9. PRKCQ up-regulates the activity of MGluR (protein family) by phosphorylation. PMID 15894802
10. PRKCQ up-regulates the activity of PRKCQ by phosphorylation at Thr219. PMID 16252004
11. PRKCQ up-regulates the activity of PTPN7 by phosphorylation at Ser246. PMID 16479000
12. PRKCQ up-regulates RAPGEF2 by phosphorylation at Ser960. PMID 18796635
13. PRKCQ up-regulates RASGRP3 by phosphorylation at Thr133. PMID 15545601
14. PRKCQ up-regulates the activity of STK39 by phosphorylation at Ser323, Ser309. PMID 14988727
15. PRKCQ up-regulates the activity of TBK1 by phosphorylation at Ser716. PMID 31792381
16. PRKCQ up-regulates the activity of WIPF1 by phosphorylation at Ser488. PMID 12504004
17. PRKCQ down-regulates the activity of CARD11 by phosphorylation at Ser893. PMID 35230873
18. PRKCQ down-regulates the activity of HABP4 by phosphorylation at Thr354, Thr375. PMID 14699138
19. PRKCQ down-regulates the activity of IRS1 by phosphorylation at Ser1101. PMID 15364919
20. PRKCQ down-regulates the activity of KDM1A by phosphorylation at Ser111. PMID 29311580
21. PRKCQ down-regulates the activity of NOS3 by phosphorylation at Thr495. PMID 24379783
22. PRKCQ down-regulates the activity of PTPN6 by phosphorylation at Ser591. PMID 35258455
23. PRKCQ acts, with unknown effect, on MSN by phosphorylation at Thr558. PMID 9856983
24. PRKCQ increases the expression of ITGB1 by transcriptional regulation (indirect). PMID 26431586